Causal activity model. Organism: Xenopus laevis.

1. activity of sfrp5.L [morpholino experiment: PMID 18981481]
   is causally upstream of or within embryonic foregut morphogenesis [morpholino experiment: PMID 18981481]
2. activity of sfrp5.L [morpholino experiment, over expression analysis: PMID 18981481]
   is causally upstream of or within embryonic hindgut morphogenesis [morpholino experiment, over expression analysis: PMID 18981481]
3. activity of sfrp5.L [morpholino experiment: PMID 18981481]
   is causally upstream of or within establishment of apical/basal cell polarity [morpholino experiment: PMID 18981481]
4. activity of sfrp5.L [morpholino experiment: PMID 18981481]
   is causally upstream of or within positive regulation of protein folding [morpholino experiment: PMID 18981481]
5. activity of sfrp5.L [morpholino experiment: PMID 18981481]
   is causally upstream of or within step 14 (epithelium development) [morpholino experiment: PMID 18981481]
6. activity of sfrp5.L [over expression analysis: PMID 18981481]
   is causally upstream of or within gastrulation [over expression analysis: PMID 18981481]
7. activity of dvl2.L [mutant phenotype: PMID 18981481]
   is causally upstream of or within gastrulation [mutant phenotype: PMID 18981481]
8. activity of tcf3.L [transient rescue experiment: PMID 18981481]
   is causally upstream of or within step 14 (epithelium development) [transient rescue experiment: PMID 18981481]
9. activity of dkk1.L [over expression analysis: PMID 18981481]
   is causally upstream of or within embryonic hindgut morphogenesis [over expression analysis: PMID 18981481]
10. activity of sfrp5.L [morpholino experiment: PMID 18981481]
   is causally upstream of or within step 11 (actin filament organization) [morpholino experiment: PMID 18981481]
11. actin filament organization
   occurs in: foregut [PMID 18981481]
12. activity of wnt5a.L [over expression analysis: PMID 18981481]
   is causally upstream of or within step 14 (epithelium development) [over expression analysis: PMID 18981481]
13. activity of wnt11b.L [morpholino experiment: PMID 18981481]
   is causally upstream of or within step 14 (epithelium development) [morpholino experiment: PMID 18981481]
14. epithelium development
   occurs in: foregut [PMID 18981481]
15. activity of dvl2.L [mutant phenotype: PMID 18981481]
   is causally upstream of or within embryonic hindgut morphogenesis [mutant phenotype: PMID 18981481]
16. activity of wnt11b.L [morpholino experiment: PMID 18981481]
   is causally upstream of or within gastrulation [morpholino experiment: PMID 18981481]
17. activity of wnt11b.L [morpholino experiment: PMID 18981481]
   is causally upstream of or within heart rudiment formation [morpholino experiment: PMID 18981481]

Gene products: dkk1.L, dvl2.L, sfrp5.L, tcf3.L, wnt11b.L, wnt5a.L

Model: XB-ART-38768:Sfrp5 coordinates foregut specification and morphogenesis by antagonizing both canonical and noncanonical Wnt11 signaling.